Pathway figure: Circular RNAs regulate cancer-related signaling pathways and serve as potential diagnostic biomarkers for human cancers
Paper: Circular RNAs regulate cancer-related signaling pathways and serve as potential diagnostic biomarkers for human cancers. Pranavi Garlapati, et al. Cancer Cell Int. 2021;21:317. PMC8220689, F5
Candidate Homo sapiens genes, from OCR of the figure and alias matching: MIR582, AN, CTNNB1, CTNNBIP1

Caption: CircRNAs in Wnt pathway. Wnt/β-Catenin Pathway plays a critical role in cancer progression. There are 4 circRNAs (circβ-catenin, hsa_circ_000984, circRNA_102171, and circ_001569) that are significantly upregulated and 3 circRNAs (cir-ITCH/miR-17, hsa_circ_009361/ miR-582, and circ-ITCH/miR-214) that are downregulated. Their functions in regulating Wnt pathway are indicated in the figure
